Curated chemical-gene interactions, Comparative Toxicogenomics Database
Organism: Rattus norvegicus

The compound results in decreased activity of protein:
- Ache (PMID 7713347)
- Pnpla6 (PMID 3714122)

Compound: mipafox (MeSH C005238)
